Transcription factor: RORA (RAR related orphan receptor A)
Organism: Homo sapiens
Source: CollecTRI
Content: signed transcription factor to target gene interactions collected from curated and text-mined resources

Activated targets (26):
- BMAL1 (basic helix-loop-helix ARNT like 1): ExTRI, GEREDB, SIGNOR; PMID 15312644, 15312651, 15821743, 20211758, 20817722, 22244086, 24737872
- CAV3 (caveolin 3): SIGNOR; PMID 15199055
- CPT1B (carnitine palmitoyltransferase 1B): SIGNOR; PMID 15199055
- CYP19A1 (cytochrome P450 family 19 subfamily A member 1): ExTRI, GEREDB, HTRI; PMID 19439415, 24119295
- CYP2C8 (cytochrome P450 family 2 subfamily C member 8): ExTRI, GEREDB; PMID 19164466
- CYP7B1 (cytochrome P450 family 7 subfamily B member 1): ExTRI, GEREDB; PMID 18055760, 18535165
- DMP1 (dentin matrix acidic phosphoprotein 1): GEREDB; PMID 20185965
- FASN (fatty acid synthase): ExTRI, NTNU curated; PMID 22183856
- GOT1 (glutamic-oxaloacetic transaminase 1): ExTRI, GEREDB; PMID 17545671
- HIF1A (hypoxia inducible factor 1 subunit alpha): GEREDB; PMID 18658046
- IBSP (integrin binding sialoprotein): GEREDB; PMID 10900268, 20185965
- IL17A (interleukin 17A): CytReg, ExTRI, GEREDB; PMID 18164222, 18825747, 19494286, 20383124, 25583575
- IL21 (interleukin 21): CytReg; PMID 18164222
- IL22 (interleukin 22): CytReg; PMID 18164222
- ITPR1 (inositol 1,4,5-trisphosphate receptor type 1): ExTRI, SIGNOR; PMID 19381306, 23697635
- LAMB1 (laminin subunit beta 1): ExTRI, GEREDB; PMID 8645318
- NLGN1 (neuroligin 1): ExTRI, SIGNOR; PMID 23697635, 28608249
- NPAS2 (neuronal PAS domain protein 2): ExTRI, SIGNOR; PMID 20817722
- NR1D1 (nuclear receptor subfamily 1 group D member 1): DoRothEA-A, ExTRI, HTRI, NTNU curated, TRRUST; PMID 12377782, 22024429
- NTRK2 (neurotrophic receptor tyrosine kinase 2): ExTRI, SIGNOR; PMID 23697635, 28608249
- PCP2 (Purkinje cell protein 2): SIGNOR, TFactS; PMID 19381306
- PCP4 (Purkinje cell protein 4): SIGNOR; PMID 19381306
- PTGS2 (prostaglandin-endoperoxide synthase 2): ExTRI, NTNU curated; PMID 11252722
- SHH (sonic hedgehog signaling molecule): SIGNOR; PMID 19381306
- SLC1A6 (solute carrier family 1 member 6): SIGNOR; PMID 19381306
- TUBA1B (tubulin alpha 1b): DoRothEA-A, TRRUST; PMID 23029400

Repressed targets (9):
- PPARG (peroxisome proliferator activated receptor gamma): ExTRI, GEREDB, NTNU curated; PMID 11554739, 19324970
- GRIA1 (glutamate ionotropic receptor AMPA type subunit 1): GEREDB; PMID 8230318
- IL17F (interleukin 17F): CytReg; PMID 18164222
- VCAM1 (vascular cell adhesion molecule 1): GEREDB; PMID 14741380
- CEBPA (CCAAT enhancer binding protein alpha): GEREDB; PMID 19324970
- ITGB4 (integrin subunit beta 4): GEREDB; PMID 12168086
- NPSR1 (neuropeptide S receptor 1): TRRUST; PMID 23565190
- NR1H3 (nuclear receptor subfamily 1 group H member 3): GEREDB; PMID 18055760
- ICAM1 (intercellular adhesion molecule 1): GEREDB; PMID 14741380

Targets with no sign in the literature, counted as activated by default (54):
- APOA1 (apolipoprotein A1): ExTRI; PMID 9278389
- ROR2 (ROR family WNT receptor 2): ExTRI; PMID 24158497
- SREBF1 (sterol regulatory element binding transcription factor 1): ExTRI, NTNU curated; PMID 18441015
- SPARC (secreted protein acidic and cysteine rich): ExTRI; PMID 21818335
- FLG (filaggrin): ExTRI; PMID 23063684
- APOA5 (apolipoprotein A5): ExTRI, TRRUST; PMID 15781255, 15790933, 16448983
- CYP2C9 (cytochrome P450 family 2 subfamily C member 9): ExTRI; PMID 19164466
- WNT5A (Wnt family member 5A): ExTRI; PMID 24158497
- ARG1 (arginase 1): ExTRI; PMID 15781255
- ALOX5 (arachidonate 5-lipoxygenase): ExTRI; PMID 15305379, 7706239
- CS (citrate synthase): ExTRI; PMID 22485150
- OPN1SW (opsin 1, short wave sensitive): ExTRI; PMID 19014374
- ARR3 (arrestin 3): ExTRI; PMID 19014374
- ROR1 (ROR family WNT receptor 1): ExTRI; PMID 20686606
- OXT (oxytocin/neurophysin I prepropeptide): ExTRI, GEREDB, TFactS; PMID 10601979
- CREBBP (CREB binding lysine acetyltransferase): ExTRI; PMID 14687547, 24226095
- MYCN (MYCN proto-oncogene, bHLH transcription factor): ExTRI, NTNU curated; PMID 9121434
- ESR1 (estrogen receptor 1): ExTRI; PMID 24119295
- NR1D2 (nuclear receptor subfamily 1 group D member 2): ExTRI, NTNU curated; PMID 21818335
- E2F1 (E2F transcription factor 1): TRRUST; PMID 24891616
- PLG (plasminogen): ExTRI; PMID 21818335
- OPN1MW (opsin 1, medium wave sensitive): GEREDB; PMID 19014374
- BHLHE41 (basic helix-loop-helix family member e41): ExTRI; PMID 22244086
- SEMA3F (semaphorin 3F): ExTRI; PMID 22350413
- INS (insulin): ExTRI; PMID 24583012
- SULT2A1 (sulfotransferase family 2A member 1): ExTRI; PMID 23211525
- ROS1 (ROS proto-oncogene 1, receptor tyrosine kinase): ExTRI; PMID 16326925
- PLCB4 (phospholipase C beta 4): ExTRI; PMID 21494683
- APOC3 (apolipoprotein C3): ExTRI, GEREDB; PMID 11053433, 12021280, 15781255
- SULT1B1 (sulfotransferase family 1B member 1): ExTRI; PMID 21540300
- EPO (erythropoietin): HTRI; PMID 7891708
- CYP2C19 (cytochrome P450 family 2 subfamily C member 19): ExTRI; PMID 19164466
- RORA (RAR related orphan receptor A): ExTRI; PMID 15305379, 19887649, 22024429, 22485150, 23063684, 23697635, 24119295
- G6PC1 (glucose-6-phosphatase catalytic subunit 1): ExTRI; PMID 19887649, 21818335
- BGLAP (bone gamma-carboxyglutamate protein): ExTRI; PMID 10900268
- WNT2 (Wnt family member 2): ExTRI; PMID 20591152
- CD79A (CD79a molecule): ExTRI; PMID 22561605
- AFP (alpha fetoprotein): ExTRI, GEREDB; PMID 11058961, 12379144
- AGRP (agouti related neuropeptide): ExTRI; PMID 21818335
- TWSG1 (twisted gastrulation BMP signaling modulator 1): ExTRI; PMID 24158497
- SMARCD1 (SWI/SNF related BAF chromatin remodeling complex subunit D1): ExTRI; PMID 21725993
- BHLHE40 (basic helix-loop-helix family member e40): ExTRI; PMID 22244086
- APOA4 (apolipoprotein A4): ExTRI; PMID 21540300
- EBP (EBP cholestenol delta-isomerase): ExTRI; PMID 19324970
- CHRNA3 (cholinergic receptor nicotinic alpha 3 subunit): ExTRI; PMID 7706239
- PLIN1 (perilipin 1): ExTRI, NTNU curated; PMID 19324970
- SRA1 (steroid receptor RNA activator 1): ExTRI; PMID 19887649
- CCR6 (C-C motif chemokine receptor 6): GEREDB; PMID 19050256
- PIAS3 (protein inhibitor of activated STAT 3): ExTRI; PMID 19041634
- SUMO1 (small ubiquitin like modifier 1): ExTRI; PMID 24119295
- CYP8B1 (cytochrome P450 family 8 subfamily B member 1): ExTRI, NTNU curated; PMID 24226095
- IL6 (interleukin 6): ExTRI; PMID 20686606
- FGF21 (fibroblast growth factor 21): ExTRI, GEREDB; PMID 20332535, 23073827
- DRD3 (dopamine receptor D3): ExTRI, NTNU curated; PMID 23429911
